RNA Pol II CTD phosphorylation and interaction with CE
Signed pathway graph from Reactome. Organism: Homo sapiens.
Genes (3): CTD, RNGTT, RNMT

TFIIH activates or gives rise to (+) Pol II transcription complex with (ser5) phosphorylated CTD containing extruded transcript to +30; HIV-1 transcription complex with (ser5) phosphorylated CTD containing extruded transcript to +30
HIV-1 transcription complex containing transcript to +30 activates or gives rise to (+) HIV-1 transcription complex with (ser5) phosphorylated CTD containing extruded transcript to +30; HIV-1 transcription complex containing transcript to +30
Pol II transcription complex containing transcript to +30 activates or gives rise to (+) Pol II transcription complex with (ser5) phosphorylated CTD containing extruded transcript to +30; Pol II transcription complex containing transcript to +30
RNA Pol II with phosphorylated CTD: CE complex is a complex of Pol II transcription complex with (ser5) phosphorylated CTD containing extruded transcript to +30, HIV-1 transcription complex with (ser5) phosphorylated CTD containing extruded transcript to +30, RNGTT
RNA Pol II with phosphorylated CTD: CE complex activates or gives rise to (+) RNA Pol II with phosphorylated CTD: CE complex
CE:Pol II CTD:Spt5 complex is a complex of RNMT, phospho-Spt5, RNA Pol II with phosphorylated CTD: CE complex